Pathway figure: Summary of COX-2-independent AMPK-CREB-Nrf2 signalling pathway activated by celecoxib in the vascular endothelium
Paper: Celecoxib exerts protective effects in the vascular endothelium via COX-2-independent activation of AMPK-CREB-Nrf2 signalling. Fahad Al-Rashed, et al. Sci Rep. 2018;8:6271. PMC5908847, F9
Automatic matches of the figure's words to Homo sapiens gene names (unchecked): TNF, NFKB1, VCAM1, NFKBIA, HMOX1

Caption: Summary of COX-2-independent AMPK-CREB-Nrf2 signalling pathway activated by celecoxib in the vascular endothelium. Treatment of human endothelial cells results in COX-2 independent signalling via phosphorylation of AMPK at threonine 172 (pAMPK). This leads to activation of CREB at serine 133 (pCREB) and nuclear translocation of Nrf2. The CREB and Nrf2 pathways are thought to act in parallel, binding to the CREB response element (CRE) and the antioxidant response element (ARE) respectively to upregulate the expression of the anti-oxidant, anti-inflammatory genes heme oxygenase-1 (HO-1) and H-Ferritin (FHC). The anti-inflammatory actions of this pathway include inhibition of TNF-α-mediated activation and nuclear translocation of p65. This response attenuated the pro-inflammatory upregulation of the cellular adhesion molecule vascular cell adhesion molecule-1 (VCAM-1).
